Gluconeogenesis in Salmonella schwarzengrund (strain CVM19633)

Class: Carbohydrate biosynthesis

Member: Fructose-1,6-bisphosphatase class 1, gene fbp (SeSA_A4684), UniProt B4TT57, EC 3.1.3.11
  beta-D-fructose 1,6-bisphosphate + H2O = beta-D-fructose 6-phosphate + phosphate [RHEA:11064]
  Cofactors: Mg(2+)
  Location: Cytoplasm
  Evidence for the pathway: by sequence model
Member: Phosphoenolpyruvate carboxykinase (ATP), gene pckA (SeSA_A3698), UniProt B4TY59, EC 4.1.1.49
  oxaloacetate + ATP = phosphoenolpyruvate + ADP + CO2 [RHEA:18617]
  Cofactors: Mn(2+)
  Location: Cytoplasm
  Function: Involved in the gluconeogenesis. Catalyzes the conversion of oxaloacetate (OAA) to phosphoenolpyruvate (PEP) through direct phosphoryl transfer between the nucleoside triphosphate and OAA.
  Evidence for the pathway: by sequence model
Member: Glucose-6-phosphate isomerase, gene pgi (SeSA_A4412), UniProt B4TQN8, EC 5.3.1.9
  alpha-D-glucose 6-phosphate = beta-D-fructose 6-phosphate [RHEA:11816]
  Location: Cytoplasm
  Function: Catalyzes the reversible isomerization of glucose-6-phosphate to fructose-6-phosphate.
  Evidence for the pathway: by sequence model
Member: Triosephosphate isomerase, gene tpiA (SeSA_A4297), UniProt B4TPU2, EC 5.3.1.1
  D-glyceraldehyde 3-phosphate = dihydroxyacetone phosphate [RHEA:18585]
  Location: Cytoplasm
  Evidence for the pathway: by sequence model
